Relations of Homo sapiens 2-dehydro-3-deoxy-D-gluconate in HumanCyc, through Pathway Commons
Pathway Commons derived these pairs by rule from the database's reactions. Any PMIDs belong to those reactions, and may not test the pair.

2-dehydro-3-deoxy-D-gluconate is used to produce (4S,5S)-4,5-dihydroxy-2,6-dioxohexanoate.